Regulon: CNAG_01626 regulon
Organism: Cryptococcus neoformans H99
Source: YEASTRACT+ (part 1 of 2)
Targets: 2660 genes: 0 with DNA binding evidence, 2660 with expression evidence, 0 with both
Sign: positive means that the factor raises the gene's expression
Systematic name: CNAG_01626
Product: transcriptional adapter 2-alpha

RNA-seq analysis - WT vs TF Deletion (indirect evidence; PMID 22174677). Strain KN99. Condition: Capsule: Cells cultured overnight in YPD liquid medium (1% yeast extract, 2% peptone, 2% glucose) at 30°C with shaking (230 rpm). Then shifted to capsule-inducing condition — DMEM, 37°C, 5% CO2 for 90 min. Genes positively regulated (899):
CNAG_00002, CNAG_00023, CNAG_00029, CNAG_00052, CNAG_00067, CNAG_00068, CNAG_00077, CNAG_07312, CNAG_00138, CNAG_00141, CNAG_00161, CNAG_00162, CNAG_00164, CNAG_00165, CNAG_00182, CNAG_00183, CNAG_00186, CNAG_00188, CNAG_00191, CNAG_00192, CNAG_00195, CNAG_07326, CNAG_07342, CNAG_07948, CNAG_00231,
CNAG_00233, CNAG_00251, CNAG_00252, CNAG_00264, CNAG_00270, CNAG_00272, CNAG_00277, CNAG_00278, CNAG_00280, CNAG_00284, CNAG_00289, CNAG_00290, CNAG_00291, CNAG_00292, CNAG_00300, CNAG_00302, CNAG_00303, CNAG_00304, CNAG_00307, CNAG_00319, CNAG_00331, CNAG_00332, CNAG_00348, CNAG_00374, CNAG_00377,
CNAG_00378, CNAG_07358, CNAG_00384, CNAG_00385, CNAG_00388, CNAG_00394, CNAG_00395, CNAG_00408, CNAG_00420, CNAG_00434, CNAG_00444, CNAG_00448, CNAG_00452, CNAG_00456, CNAG_00465, CNAG_00473, CNAG_00484, CNAG_00529, CNAG_07954, CNAG_00531, CNAG_00532, CNAG_00534, CNAG_00536, CNAG_00539, CNAG_00540,
CNAG_00541, CNAG_00542, CNAG_07368, CNAG_00555, CNAG_00562, CNAG_00565, CNAG_00567, CNAG_00572, CNAG_00573, CNAG_00576, CNAG_00581, CNAG_00582, CNAG_00584, CNAG_00596, CNAG_00597, CNAG_00598, CNAG_00601, CNAG_00603, CNAG_00609, CNAG_00628, CNAG_07376, CNAG_00652, CNAG_00669, CNAG_00672, CNAG_00674,
CNAG_00675, CNAG_00679, CNAG_00684, CNAG_00688, CNAG_00697, CNAG_00699, CNAG_00701, CNAG_07380, CNAG_00702, CNAG_00707, CNAG_00715, CNAG_00716, CNAG_00733, CNAG_00746, CNAG_00749, CNAG_00754, CNAG_00781, CNAG_00784, CNAG_00791, CNAG_00798, CNAG_00806, CNAG_00808, CNAG_00815, CNAG_00826, CNAG_00829,
CNAG_00838, CNAG_07392, CNAG_06786, CNAG_06785, CNAG_06783, CNAG_06777, CNAG_07462, CNAG_07962, CNAG_06762, CNAG_06761, CNAG_06760, CNAG_06758, CNAG_06743, CNAG_06726, CNAG_06723, CNAG_06718, CNAG_06712, CNAG_06710, CNAG_06707, CNAG_06706, CNAG_06705, CNAG_07964, CNAG_03605, CNAG_03621, CNAG_03622,
CNAG_03643, CNAG_03644, CNAG_03647, CNAG_03677, CNAG_03679, CNAG_03683, CNAG_03705, CNAG_03707, CNAG_07475, CNAG_03716, CNAG_03719, CNAG_03720, CNAG_03725, CNAG_03735, CNAG_07476, CNAG_03764, CNAG_03775, CNAG_03777, CNAG_03795, CNAG_03807, CNAG_03813, CNAG_03816, CNAG_03823, CNAG_03824, CNAG_03829,
CNAG_03848, CNAG_03853, CNAG_03859, CNAG_03861, CNAG_03863, CNAG_07966, CNAG_03871, CNAG_07483, CNAG_03883, CNAG_03889, CNAG_03892, CNAG_03894, CNAG_03897, CNAG_03898, CNAG_03912, CNAG_03929, CNAG_03933, CNAG_03936, CNAG_07486, CNAG_03952, CNAG_03984, CNAG_03985, CNAG_03999, CNAG_04000, CNAG_04002,
CNAG_04010, CNAG_04021, CNAG_04025, CNAG_04029, CNAG_04030, CNAG_04038, CNAG_04042, CNAG_04065, CNAG_04066, CNAG_04077, CNAG_04092, CNAG_06963, CNAG_03083, CNAG_03056, CNAG_03055, CNAG_03045, CNAG_03036, CNAG_03026, CNAG_03015, CNAG_07968, CNAG_03012, CNAG_03011, CNAG_03009, CNAG_03006, CNAG_02991,
CNAG_02966, CNAG_02965, CNAG_02961, CNAG_02958, CNAG_02938, CNAG_02935, CNAG_02934, CNAG_02930, CNAG_02927, CNAG_02925, CNAG_02924, CNAG_02916, CNAG_02907, CNAG_02905, CNAG_02881, CNAG_02870, CNAG_02865, CNAG_02858, CNAG_02855, CNAG_07515, CNAG_02853, CNAG_02851, CNAG_02847, CNAG_02846, CNAG_02845,
CNAG_02840, CNAG_07519, CNAG_02827, CNAG_02817, CNAG_02811, CNAG_02802, CNAG_02801, CNAG_02800, CNAG_02791, CNAG_02790, CNAG_02789, CNAG_02788, CNAG_02783, CNAG_02777, CNAG_07523, CNAG_02776, CNAG_02771, CNAG_02762, CNAG_02752, CNAG_02750, CNAG_02742, CNAG_02738, CNAG_02735, CNAG_02719, CNAG_02713,
CNAG_02711, CNAG_02705, CNAG_02703, CNAG_02678, CNAG_02665, CNAG_02664, CNAG_02656, CNAG_07537, CNAG_02600, CNAG_02598, CNAG_02573, CNAG_02561, CNAG_07972, CNAG_07576, CNAG_07578, CNAG_06890, CNAG_06892, CNAG_06908, CNAG_06912, CNAG_06917, CNAG_07582, CNAG_06931, CNAG_06932, CNAG_04934, CNAG_07796,
CNAG_04952, CNAG_04980, CNAG_05012, CNAG_05017, CNAG_05026, CNAG_05027, CNAG_05028, CNAG_05029, CNAG_05066, CNAG_05068, CNAG_05069, CNAG_05075, CNAG_05078, CNAG_05079, CNAG_05080, CNAG_07973, CNAG_05113, CNAG_05120, CNAG_05130, CNAG_05145, CNAG_05147, CNAG_05154, CNAG_05157, CNAG_05158, CNAG_05159,
CNAG_05160, CNAG_05161, CNAG_05162, CNAG_05165, CNAG_05177, CNAG_05188, CNAG_05192, CNAG_05193, CNAG_05198, CNAG_05217, CNAG_05225, CNAG_05234, CNAG_05235, CNAG_07975, CNAG_05259, CNAG_05263, CNAG_05264, CNAG_05265, CNAG_05266, CNAG_05277, CNAG_05281, CNAG_05289, CNAG_07826, CNAG_05304, CNAG_05312,
CNAG_05313, CNAG_05321, CNAG_06863, CNAG_06847, CNAG_07402, CNAG_06836, CNAG_06831, CNAG_06820, CNAG_07405, CNAG_06817, CNAG_06816, CNAG_06815, CNAG_06812, CNAG_06809, CNAG_06808, CNAG_06806, CNAG_07406, CNAG_07407, CNAG_06971, CNAG_01455, CNAG_01444, CNAG_01437, CNAG_01428, CNAG_01401, CNAG_01395,
CNAG_01384, CNAG_01379, CNAG_01370, CNAG_01361, CNAG_01354, CNAG_07424, CNAG_01332, CNAG_01331, CNAG_07980, CNAG_01325, CNAG_01314, CNAG_01300, CNAG_01291, CNAG_01290, CNAG_01281, CNAG_01267, CNAG_01263, CNAG_06946, CNAG_07981, CNAG_01231, CNAG_01228, CNAG_01211, CNAG_01204, CNAG_01197, CNAG_01186,
CNAG_07438, CNAG_01170, CNAG_01139, CNAG_01138, CNAG_01127, CNAG_01126, CNAG_01120, CNAG_01119, CNAG_01114, CNAG_01111, CNAG_01110, CNAG_01097, CNAG_01090, CNAG_01089, CNAG_01088, CNAG_01084, CNAG_01080, CNAG_01073, CNAG_07442, CNAG_01065, CNAG_01057, CNAG_07444, CNAG_01047, CNAG_01046, CNAG_01044,
CNAG_01042, CNAG_01034, CNAG_01011, CNAG_01010, CNAG_01005, CNAG_00994, CNAG_00985, CNAG_00979, CNAG_00973, CNAG_00972, CNAG_00964, CNAG_07446, CNAG_00960, CNAG_00919, CNAG_00907, CNAG_00905, CNAG_00903, CNAG_00895, CNAG_00894, CNAG_00884, CNAG_00883, CNAG_00878, CNAG_00876, CNAG_00870, CNAG_00867,
CNAG_07457, CNAG_02553, CNAG_02552, CNAG_02548, CNAG_02527, CNAG_02516, CNAG_02485, CNAG_02479, CNAG_02455, CNAG_02446, CNAG_02431, CNAG_02427, CNAG_02412, CNAG_02392, CNAG_02386, CNAG_02385, CNAG_02383, CNAG_02374, CNAG_02367, CNAG_02363, CNAG_02361, CNAG_02358, CNAG_02353, CNAG_02338, CNAG_02337,
CNAG_02333, CNAG_02326, CNAG_02323, CNAG_02322, CNAG_02307, CNAG_02306, CNAG_02299, CNAG_07641, CNAG_07644, CNAG_02236, CNAG_02233, CNAG_02162, CNAG_02122, CNAG_02088, CNAG_02083, CNAG_02082, CNAG_02065, CNAG_02060, CNAG_02059, CNAG_02054, CNAG_02053, CNAG_02040, CNAG_02039, CNAG_02021, CNAG_06526,
CNAG_06536, CNAG_06541, CNAG_06554, CNAG_07658, CNAG_06589, CNAG_06606, CNAG_06609, CNAG_06610, CNAG_06622, CNAG_06623, CNAG_06626, CNAG_06629, CNAG_06649, CNAG_06652, CNAG_06653, CNAG_06657, CNAG_06669, CNAG_06686, CNAG_06693, CNAG_06694, CNAG_06695, CNAG_06696, CNAG_06698, CNAG_05674, CNAG_05675,
CNAG_05677, CNAG_07668, CNAG_05685, CNAG_05697, CNAG_05698, CNAG_05715, CNAG_05735, CNAG_05742, CNAG_05744, CNAG_05762, CNAG_05765, CNAG_05771, CNAG_05785, CNAG_05803, CNAG_05812, CNAG_05813, CNAG_05817, CNAG_05820, CNAG_05834, CNAG_05839, CNAG_05845, CNAG_05865, CNAG_05867, CNAG_05868, CNAG_05869,
CNAG_05870, CNAG_05886, CNAG_05893, CNAG_05903, CNAG_05913, CNAG_05916, CNAG_05941, CNAG_07690, CNAG_07693, CNAG_07697, CNAG_07698, CNAG_07702, CNAG_05982, CNAG_03084, CNAG_03122, CNAG_03127, CNAG_03137, CNAG_03140, CNAG_03145, CNAG_03162, CNAG_03173, CNAG_03194, CNAG_03196, CNAG_03204, CNAG_03227,
CNAG_03238, CNAG_03249, CNAG_03250, CNAG_03251, CNAG_03262, CNAG_03263, CNAG_03270, CNAG_03272, CNAG_03280, CNAG_03294, CNAG_03298, CNAG_03301, CNAG_03303, CNAG_03305, CNAG_03325, CNAG_03339, CNAG_03340, CNAG_03347, CNAG_03359, CNAG_03375, CNAG_03382, CNAG_03387, CNAG_03389, CNAG_03390, CNAG_03398,
CNAG_03400, CNAG_03415, CNAG_07732, CNAG_03433, CNAG_03438, CNAG_07733, CNAG_03455, CNAG_03461, CNAG_03473, CNAG_03474, CNAG_03478, CNAG_03483, CNAG_03486, CNAG_03491, CNAG_03493, CNAG_03510, CNAG_03518, CNAG_03524, CNAG_03531, CNAG_07745, CNAG_07746, CNAG_03545, CNAG_03552, CNAG_03570, CNAG_03572,
CNAG_03589, CNAG_03591, CNAG_03592, CNAG_06968, CNAG_04101, CNAG_04102, CNAG_04124, CNAG_04129, CNAG_04141, CNAG_04142, CNAG_04143, CNAG_04146, CNAG_04155, CNAG_04168, CNAG_04169, CNAG_04186, CNAG_04189, CNAG_04230, CNAG_04240, CNAG_04280, CNAG_04290, CNAG_04300, CNAG_04312, CNAG_04328, CNAG_04338,
CNAG_04343, CNAG_04362, CNAG_04374, CNAG_04378, CNAG_04388, CNAG_04397, CNAG_04415, CNAG_07770, CNAG_04436, CNAG_04457, CNAG_04474, CNAG_04508, CNAG_04515, CNAG_04516, CNAG_04517, CNAG_04521, CNAG_04926, CNAG_04921, CNAG_04920, CNAG_07839, CNAG_04901, CNAG_04883, CNAG_04873, CNAG_04862, CNAG_04853,
CNAG_04846, CNAG_04837, CNAG_04836, CNAG_04835, CNAG_04818, CNAG_04814, CNAG_04810, CNAG_04800, CNAG_04794, CNAG_04791, CNAG_04785, CNAG_04781, CNAG_04777, CNAG_04773, CNAG_04772, CNAG_04768, CNAG_04760, CNAG_04756, CNAG_04753, CNAG_04730, CNAG_04717, CNAG_04714, CNAG_04713, CNAG_04712, CNAG_04707,
CNAG_04618, CNAG_04598, CNAG_04597, CNAG_04585, CNAG_04564, CNAG_04553, CNAG_04552, CNAG_01490, CNAG_01491, CNAG_01497, CNAG_01498, CNAG_01499, CNAG_01500, CNAG_01501, CNAG_01523, CNAG_01528, CNAG_01542, CNAG_01548, CNAG_01557, CNAG_01562, CNAG_01563, CNAG_01574, CNAG_01577, CNAG_01583, CNAG_01586,
CNAG_01588, CNAG_01592, CNAG_01602, CNAG_01607, CNAG_01611, CNAG_01626, CNAG_01629, CNAG_01646, CNAG_01647, CNAG_01648, CNAG_01681, CNAG_01683, CNAG_07597, CNAG_01689, CNAG_01701, CNAG_01703, CNAG_01714, CNAG_01735, CNAG_01736, CNAG_01742, CNAG_01745, CNAG_01746, CNAG_01752, CNAG_08007, CNAG_01758,
CNAG_01759, CNAG_01761, CNAG_01768, CNAG_01772, CNAG_01778, CNAG_01791, CNAG_01792, CNAG_01796, CNAG_01799, CNAG_01810, CNAG_01818, CNAG_01819, CNAG_01822, CNAG_07608, CNAG_01839, CNAG_01847, CNAG_01855, CNAG_01865, CNAG_01869, CNAG_01883, CNAG_01889, CNAG_01899, CNAG_01920, CNAG_01921, CNAG_01925,
CNAG_01936, CNAG_01953, CNAG_01958, CNAG_01960, CNAG_01963, CNAG_01964, CNAG_01965, CNAG_01981, CNAG_01983, CNAG_01991, CNAG_01993, CNAG_06020, CNAG_06029, CNAG_06031, CNAG_06032, CNAG_06033, CNAG_06034, CNAG_06048, CNAG_07902, CNAG_06074, CNAG_06088, CNAG_06096, CNAG_06098, CNAG_06099, CNAG_06101,
CNAG_06102, CNAG_06104, CNAG_06114, CNAG_06120, CNAG_06128, CNAG_06144, CNAG_06145, CNAG_08019, CNAG_06186, CNAG_06203, CNAG_06204, CNAG_07912, CNAG_07914, CNAG_06217, CNAG_06242, CNAG_07917, CNAG_07008, CNAG_06266, CNAG_06287, CNAG_06292, CNAG_06297, CNAG_06302, CNAG_07933, CNAG_06326, CNAG_06330,
CNAG_06333, CNAG_06343, CNAG_06346, CNAG_06347, CNAG_06348, CNAG_06351, CNAG_06361, CNAG_06383, CNAG_06389, CNAG_06391, CNAG_06392, CNAG_06401, CNAG_06405, CNAG_06407, CNAG_06413, CNAG_06414, CNAG_06424, CNAG_06432, CNAG_06436, CNAG_06441, CNAG_06443, CNAG_06452, CNAG_06465, CNAG_06467, CNAG_07943,
CNAG_06507, CNAG_06516, CNAG_06517, CNAG_06521, CNAG_05340, CNAG_05346, CNAG_07869, CNAG_05350, CNAG_05351, CNAG_05367, CNAG_05369, CNAG_05375, CNAG_05377, CNAG_05392, CNAG_05425, CNAG_05434, CNAG_05442, CNAG_05453, CNAG_05455, CNAG_05458, CNAG_05459, CNAG_05461, CNAG_08025, CNAG_05466, CNAG_05483,
CNAG_05487, CNAG_05497, CNAG_05501, CNAG_05509, CNAG_05539, CNAG_05545, CNAG_05554, CNAG_08027, CNAG_05573, CNAG_05574, CNAG_05578, CNAG_05586, CNAG_08028, CNAG_05596, CNAG_05626, CNAG_05633, CNAG_05636, CNAG_05640, CNAG_05647, CNAG_05648, CNAG_05650, CNAG_05667, CNAG_09003, CNAG_09007

RNA-seq analysis - WT vs TF Deletion (indirect evidence; PMID 22174677). Strain KN99. Condition: Capsule: Cells cultured overnight in YPD liquid medium (1% yeast extract, 2% peptone, 2% glucose) at 30°C with shaking (230 rpm). Then shifted to capsule-inducing condition — DMEM, 37°C, 5% CO2 for 90 min. Genes negatively regulated (986):
CNAG_00008, CNAG_00009, CNAG_00012, CNAG_00013, CNAG_00016, CNAG_00036, CNAG_07308, CNAG_00056, CNAG_00057, CNAG_00060, CNAG_00076, CNAG_00091, CNAG_00093, CNAG_00096, CNAG_00100, CNAG_07309, CNAG_00111, CNAG_07311, CNAG_00115, CNAG_00120, CNAG_00130, CNAG_00134, CNAG_00140, CNAG_00148, CNAG_00156,
CNAG_07314, CNAG_00172, CNAG_00173, CNAG_00181, CNAG_00187, CNAG_07317, CNAG_07323, CNAG_07334, CNAG_07030, CNAG_07027, CNAG_00247, CNAG_00248, CNAG_00249, CNAG_07345, CNAG_07347, CNAG_00337, CNAG_00343, CNAG_00386, CNAG_00402, CNAG_00406, CNAG_00409, CNAG_00410, CNAG_07359, CNAG_00436, CNAG_00445,
CNAG_00451, CNAG_00468, CNAG_00482, CNAG_00485, CNAG_07952, CNAG_00490, CNAG_00497, CNAG_00498, CNAG_00499, CNAG_00506, CNAG_00514, CNAG_00524, CNAG_00527, CNAG_00537, CNAG_00551, CNAG_00554, CNAG_00564, CNAG_00583, CNAG_00590, CNAG_00607, CNAG_07956, CNAG_00614, CNAG_00615, CNAG_00634, CNAG_00636,
CNAG_00638, CNAG_00644, CNAG_00648, CNAG_00651, CNAG_00663, CNAG_00666, CNAG_00668, CNAG_00717, CNAG_00730, CNAG_00740, CNAG_00745, CNAG_00753, CNAG_00757, CNAG_07960, CNAG_00765, CNAG_00766, CNAG_00773, CNAG_00775, CNAG_00776, CNAG_00799, CNAG_00802, CNAG_00803, CNAG_00805, CNAG_00810, CNAG_00817,
CNAG_00828, CNAG_00834, CNAG_00836, CNAG_00837, CNAG_00845, CNAG_00848, CNAG_00851, CNAG_00854, CNAG_07391, CNAG_00858, CNAG_06800, CNAG_06795, CNAG_06794, CNAG_06793, CNAG_07460, CNAG_06781, CNAG_06778, CNAG_06766, CNAG_06746, CNAG_06740, CNAG_06739, CNAG_07463, CNAG_06732, CNAG_06725, CNAG_03599,
CNAG_03600, CNAG_03618, CNAG_03628, CNAG_03634, CNAG_03638, CNAG_03653, CNAG_03658, CNAG_03664, CNAG_03666, CNAG_03667, CNAG_03670, CNAG_03674, CNAG_03700, CNAG_03726, CNAG_03727, CNAG_03729, CNAG_07478, CNAG_03756, CNAG_03759, CNAG_03761, CNAG_03763, CNAG_03765, CNAG_03771, CNAG_03781, CNAG_03787,
CNAG_03790, CNAG_03843, CNAG_03847, CNAG_03850, CNAG_03854, CNAG_03857, CNAG_03873, CNAG_03893, CNAG_03899, CNAG_03930, CNAG_03931, CNAG_03942, CNAG_03966, CNAG_03968, CNAG_03978, CNAG_03981, CNAG_03983, CNAG_03996, CNAG_03998, CNAG_04005, CNAG_04008, CNAG_04009, CNAG_04013, CNAG_04014, CNAG_04018,
CNAG_04023, CNAG_04063, CNAG_04070, CNAG_04076, CNAG_04079, CNAG_04082, CNAG_04083, CNAG_04086, CNAG_04087, CNAG_04090, CNAG_04098, CNAG_06983, CNAG_07499, CNAG_03080, CNAG_03072, CNAG_03070, CNAG_03067, CNAG_03059, CNAG_03058, CNAG_03057, CNAG_03048, CNAG_03046, CNAG_03027, CNAG_03023, CNAG_03019,
CNAG_03010, CNAG_03008, CNAG_03004, CNAG_03003, CNAG_03002, CNAG_02995, CNAG_02994, CNAG_02993, CNAG_02989, CNAG_02986, CNAG_02981, CNAG_02977, CNAG_02975, CNAG_02964, CNAG_02960, CNAG_02959, CNAG_02953, CNAG_02947, CNAG_07512, CNAG_02943, CNAG_02940, CNAG_02939, CNAG_02931, CNAG_02929, CNAG_07513,
CNAG_02897, CNAG_02896, CNAG_02877, CNAG_02874, CNAG_02866, CNAG_02860, CNAG_02848, CNAG_02820, CNAG_02814, CNAG_02810, CNAG_07522, CNAG_02766, CNAG_02765, CNAG_02757, CNAG_02753, CNAG_02729, CNAG_02724, CNAG_02701, CNAG_02683, CNAG_02676, CNAG_02675, CNAG_02671, CNAG_02670, CNAG_02667, CNAG_02666,
CNAG_02658, CNAG_07532, CNAG_07538, CNAG_07540, CNAG_07546, CNAG_07547, CNAG_07551, CNAG_07552, CNAG_07970, CNAG_07573, CNAG_02606, CNAG_02593, CNAG_02585, CNAG_02584, CNAG_02576, CNAG_02566, CNAG_02563, CNAG_02562, CNAG_06893, CNAG_06897, CNAG_06900, CNAG_06902, CNAG_06905, CNAG_06914, CNAG_06919,
CNAG_04935, CNAG_04937, CNAG_04938, CNAG_04939, CNAG_07794, CNAG_04958, CNAG_04970, CNAG_04976, CNAG_04984, CNAG_05005, CNAG_05013, CNAG_05015, CNAG_05033, CNAG_05034, CNAG_05035, CNAG_05036, CNAG_05037, CNAG_05038, CNAG_05039, CNAG_05042, CNAG_05083, CNAG_05085, CNAG_05095, CNAG_05102, CNAG_05109,
CNAG_05117, CNAG_05138, CNAG_05139, CNAG_05152, CNAG_05153, CNAG_05167, CNAG_05170, CNAG_05176, CNAG_05181, CNAG_05187, CNAG_05215, CNAG_05231, CNAG_05233, CNAG_05242, CNAG_05253, CNAG_05256, CNAG_05258, CNAG_05262, CNAG_07824, CNAG_05280, CNAG_05284, CNAG_05285, CNAG_05290, CNAG_05292, CNAG_05293,
CNAG_05298, CNAG_05300, CNAG_05303, CNAG_05306, CNAG_05308, CNAG_05310, CNAG_05311, CNAG_06866, CNAG_06845, CNAG_07403, CNAG_06834, CNAG_06828, CNAG_06826, CNAG_06825, CNAG_07413, CNAG_01448, CNAG_01445, CNAG_01441, CNAG_01440, CNAG_07415, CNAG_01423, CNAG_01420, CNAG_01418, CNAG_01417, CNAG_01413,
CNAG_01404, CNAG_01389, CNAG_01387, CNAG_01375, CNAG_01344, CNAG_01343, CNAG_01340, CNAG_01337, CNAG_01335, CNAG_01334, CNAG_01316, CNAG_01315, CNAG_01277, CNAG_01272, CNAG_01264, CNAG_06948, CNAG_07431, CNAG_01249, CNAG_01240, CNAG_01236, CNAG_01233, CNAG_01230, CNAG_01222, CNAG_01207, CNAG_07435,
CNAG_01174, CNAG_01159, CNAG_01158, CNAG_01155, CNAG_01137, CNAG_01125, CNAG_01121, CNAG_01105, CNAG_01104, CNAG_01087, CNAG_01086, CNAG_01062, CNAG_01031, CNAG_01022, CNAG_01014, CNAG_00995, CNAG_00984, CNAG_00970, CNAG_07445, CNAG_00934, CNAG_00932, CNAG_00923, CNAG_00906, CNAG_00890, CNAG_07453,
CNAG_00877, CNAG_00874, CNAG_00869, CNAG_00866, CNAG_02546, CNAG_02542, CNAG_02524, CNAG_02520, CNAG_02515, CNAG_02510, CNAG_02501, CNAG_02498, CNAG_02476, CNAG_02473, CNAG_02470, CNAG_02454, CNAG_07629, CNAG_02428, CNAG_02422, CNAG_02419, CNAG_02418, CNAG_02415, CNAG_02413, CNAG_02406, CNAG_02398,
CNAG_02382, CNAG_02356, CNAG_02351, CNAG_02350, CNAG_02348, CNAG_02347, CNAG_02343, CNAG_02335, CNAG_02327, CNAG_02312, CNAG_02300, CNAG_02298, CNAG_02296, CNAG_02295, CNAG_02288, CNAG_02282, CNAG_07638, CNAG_07639, CNAG_07164, CNAG_02230, CNAG_02217, CNAG_02211, CNAG_02210, CNAG_02208, CNAG_02206,
CNAG_02205, CNAG_02194, CNAG_02193, CNAG_02189, CNAG_02169, CNAG_02167, CNAG_02156, CNAG_02153, CNAG_02152, CNAG_02147, CNAG_02138, CNAG_02134, CNAG_02133, CNAG_02130, CNAG_02129, CNAG_02124, CNAG_02121, CNAG_02114, CNAG_02109, CNAG_02108, CNAG_02100, CNAG_02095, CNAG_02092, CNAG_02079, CNAG_02078,
CNAG_02076, CNAG_02072, CNAG_02070, CNAG_02064, CNAG_02057, CNAG_02056, CNAG_02051, CNAG_02047, CNAG_02045, CNAG_02038, CNAG_02035, CNAG_02032, CNAG_02029, CNAG_02027, CNAG_02024, CNAG_02023, CNAG_07651, CNAG_06532, CNAG_06545, CNAG_06550, CNAG_06551, CNAG_06558, CNAG_06559, CNAG_06560, CNAG_06564,
CNAG_06565, CNAG_07659, CNAG_06576, CNAG_06577, CNAG_06578, CNAG_07661, CNAG_06595, CNAG_06599, CNAG_06616, CNAG_06628, CNAG_06634, CNAG_06644, CNAG_06646, CNAG_06658, CNAG_06670, CNAG_06673, CNAG_06674, CNAG_06687, CNAG_06688, CNAG_05699, CNAG_05707, CNAG_05714, CNAG_05721, CNAG_05724, CNAG_05731,
CNAG_05732, CNAG_05734, CNAG_05741, CNAG_05752, CNAG_05753, CNAG_07991, CNAG_05784, CNAG_05799, CNAG_05801, CNAG_05807, CNAG_05816, CNAG_05826, CNAG_05835, CNAG_05841, CNAG_05848, CNAG_05853, CNAG_05855, CNAG_05864, CNAG_05875, CNAG_05878, CNAG_05884, CNAG_05889, CNAG_05907, CNAG_05915, CNAG_05932,
CNAG_05933, CNAG_07686, CNAG_07688, CNAG_07694, CNAG_05976, CNAG_06944, CNAG_07705, CNAG_03086, CNAG_03108, CNAG_03109, CNAG_03116, CNAG_03133, CNAG_03135, CNAG_03142, CNAG_03143, CNAG_03148, CNAG_03151, CNAG_03152, CNAG_03154, CNAG_03155, CNAG_03156, CNAG_03157, CNAG_03161, CNAG_03171, CNAG_03175,
CNAG_03183, CNAG_03184, CNAG_03191, CNAG_07716, CNAG_03215, CNAG_03216, CNAG_03223, CNAG_03232, CNAG_03234, CNAG_03239, CNAG_03265, CNAG_03289, CNAG_03290, CNAG_03308, CNAG_03314, CNAG_03322, CNAG_03323, CNAG_03327, CNAG_03328, CNAG_03329, CNAG_03345, CNAG_07724, CNAG_03355, CNAG_03360, CNAG_03369,
CNAG_03385, CNAG_03397, CNAG_03402, CNAG_03408, CNAG_03409, CNAG_03420, CNAG_03422, CNAG_03436, CNAG_03445, CNAG_03451, CNAG_03453, CNAG_03459, CNAG_03463, CNAG_03475, CNAG_03476, CNAG_03492, CNAG_03494, CNAG_07739, CNAG_07741, CNAG_03525, CNAG_03527, CNAG_03533, CNAG_03539, CNAG_03540, CNAG_03543,
CNAG_03553, CNAG_03556, CNAG_03564, CNAG_03565, CNAG_03566, CNAG_07747, CNAG_03588, CNAG_06978, CNAG_04105, CNAG_04106, CNAG_04107, CNAG_04108, CNAG_04110, CNAG_04112, CNAG_04114, CNAG_07756, CNAG_04117, CNAG_04118, CNAG_04119, CNAG_04120, CNAG_04133, CNAG_07757, CNAG_04148, CNAG_04149, CNAG_04161,
CNAG_04163, CNAG_04171, CNAG_04173, CNAG_04174, CNAG_04178, CNAG_04183, CNAG_04184, CNAG_04191, CNAG_04193, CNAG_04197, CNAG_04198, CNAG_04206, CNAG_04217, CNAG_04221, CNAG_04231, CNAG_04232, CNAG_04233, CNAG_04238, CNAG_04245, CNAG_04246, CNAG_04253, CNAG_04256, CNAG_04263, CNAG_04264, CNAG_04265,
CNAG_04284, CNAG_04288, CNAG_04289, CNAG_04291, CNAG_04292, CNAG_04298, CNAG_04303, CNAG_04305, CNAG_04316, CNAG_04321, CNAG_04322, CNAG_04334, CNAG_04345, CNAG_04353, CNAG_04354, CNAG_04359, CNAG_04361, CNAG_04371, CNAG_04380, CNAG_04381, CNAG_04382, CNAG_07765, CNAG_04405, CNAG_04406, CNAG_04409,
CNAG_04417, CNAG_04450, CNAG_04455, CNAG_04478, CNAG_07773, CNAG_04485, CNAG_07775, CNAG_04493, CNAG_04496, CNAG_04498, CNAG_04524, CNAG_04527, CNAG_04528, CNAG_04531, CNAG_04540, CNAG_04541, CNAG_04545, CNAG_07780, CNAG_06999, CNAG_07838, CNAG_04913, CNAG_04907, CNAG_04903, CNAG_04895, CNAG_04891,
CNAG_04889, CNAG_04879, CNAG_04875, CNAG_04869, CNAG_04861, CNAG_04858, CNAG_04857, CNAG_04844, CNAG_04824, CNAG_07846, CNAG_04804, CNAG_04803, CNAG_04792, CNAG_04788, CNAG_07848, CNAG_04774, CNAG_04767, CNAG_04763, CNAG_04762, CNAG_04752, CNAG_04751, CNAG_04747, CNAG_04746, CNAG_04745, CNAG_04744,
CNAG_04740, CNAG_04737, CNAG_04735, CNAG_07998, CNAG_04708, CNAG_04696, CNAG_04694, CNAG_04688, CNAG_04687, CNAG_04686, CNAG_04678, CNAG_04676, CNAG_04670, CNAG_04667, CNAG_04659, CNAG_04658, CNAG_04657, CNAG_04656, CNAG_04650, CNAG_04634, CNAG_04631, CNAG_04630, CNAG_04626, CNAG_04623, CNAG_04621,
CNAG_04620, CNAG_04603, CNAG_04587, CNAG_04582, CNAG_07859, CNAG_04574, CNAG_07862, CNAG_04566, CNAG_01461, CNAG_08002, CNAG_01466, CNAG_01471, CNAG_01472, CNAG_01474, CNAG_01476, CNAG_01478, CNAG_01481, CNAG_01493, CNAG_01508, CNAG_07589, CNAG_01518, CNAG_01525, CNAG_01526, CNAG_01529, CNAG_01534,
CNAG_01537, CNAG_01539, CNAG_01543, CNAG_01555, CNAG_01556, CNAG_01558, CNAG_01559, CNAG_01564, CNAG_01566, CNAG_01569, CNAG_01594, CNAG_01601, CNAG_01603, CNAG_01621, CNAG_01622, CNAG_01632, CNAG_01640, CNAG_01668, CNAG_01723, CNAG_01729, CNAG_01750, CNAG_01794, CNAG_01795, CNAG_01840, CNAG_01845,
